MIBiG BGC0002655: halovir I, halovir J, halovir K

Organism: Paramyrothecium roridum (NCBI taxon 1859971)
Biosynthetic class: NRPS, Type I
Locus: PXOD01000028.1, positions 3488-44354
Annotation: completeness unknown, quality questionable, entry retired (Missing gene annotations).

Compounds
- halovir I
- halovir J
- halovir K

References: PMID 35288678, doi:10.1038/s41429-022-00517-7